A glycan

Properties:
* Mass: 1988.8 (Asn)
* Composition: (Gal)3 (GlcNAc)5 (Man)3 (Asn)1

This glycan is (Gal)3 (GlcNAc)5 (Man)3 (Asn)1.
KEGG glycan G11071

Cross-references:
* CCSD
* GlyTouCan: G07699XI
* JCGGDB: JCGG-STR003658
